Candidate Homo sapiens genes, from OCR of the figure and alias matching: GAMT, BCR, LAP, CD19, CHIA, PTEN, ITCH, APP, EPO, CYC1, TERC

Caption: KEGG signaling pathways. (a) Cancer signaling pathway. (b) TNF signaling pathway. (c) PI3K-AKT signaling pathway. (d) HIF-1 signaling pathway.
Paper: Identifying Active Substances and the Pharmacological Mechanism of Houttuynia cordata Thunb. in Treating Radiation-Induced Lung Injury Based on Network Pharmacology and Molecular Docking Verification. Gui-Hua Lai, et al. Evid Based Complement Alternat Med. 2022;2022:3776340. PMC8964154, F7
Pathway figure: Identifying Active Substances and the Pharmacological Mechanism of Houttuynia cordata Thunb. in Treating Radiation-Induced Lung Injury Based on Network Pharmacology and Molecular Docking Verification
